uncharacterized phosphatase
KEGG ortholog K15640
Symbol: phoE

[Genes in model organisms]
  Bacillus subtilis subsp. subtilis 168: phoE
